diazepinylbenzoic acid
Rattus norvegicus, Comparative Toxicogenomics Database, MeSH C438269

Interactions in context:
- diazepinylbenzoic acid inhibits the reaction [Tretinoin results in increased activity of SLC1A1 protein] (PMID 19450544)
